N-glycan degradation in Aspergillus oryzae (strain ATCC 42149 / RIB 40) (Yellow koji mold)

Class: Glycan metabolism

Member: Beta-mannosidase A, gene mndA, UniProt Q2UN00, EC 3.2.1.25
  Hydrolysis of terminal, non-reducing beta-D-mannose residues in beta-D-mannosides.
  Location: Secreted
  Function: Exoglycosidase that cleaves the single beta-linked mannose residue from the non-reducing end of beta-mannosidic oligosaccharides of various complexity and length. Involved in the degradation of polymeric mannan and galactomannan (By similarity).
Member: Beta-mannosidase B, gene mndB, UniProt Q2TXB7, EC 3.2.1.25
  Hydrolysis of terminal, non-reducing beta-D-mannose residues in beta-D-mannosides.
  Function: Exoglycosidase that cleaves the single beta-linked mannose residue from the non-reducing end of beta-mannosidic oligosaccharides of various complexity and length. Prefers mannobiose over mannotriose and has no activity against polymeric mannan. Is also severely restricted by galactosyl substitutions at the +1 subsite (By similarity).
